Pathway figure: Beneficial Effects on Brain Micro-Environment by Caloric Restriction in Alleviating Neurodegenerative Diseases and Brain Aging
Paper: Beneficial Effects on Brain Micro-Environment by Caloric Restriction in Alleviating Neurodegenerative Diseases and Brain Aging. Li Zhang, et al. Front Physiol. 2021;12:715443. PMC8660583, F2

Caption: Molecular pathways of CR on neuroprotection (Created with BioRender.com). As the energy sensor, AMPK-mTOR pathways respond to CR by reacting to the metabolic status of cells. As the intracellular pathway, nicotinamide adenine dinucleotide-mediated sirtuin affects gene expression to generate neurotrophic factors such as BDNF. Downstream of Sirtuin 1, PGC-1α modulates mitochondrial biogenesis and function, which affects cellular metabolism.
